# CBFA2T3-PDE4A-PRKAR2A complex

Organism: Homo sapiens
Source: CORUM
Cell line: Jurkat cells, HuT 78 cells
Purification: gst pull down; western blot
Reference: PMID 15470020

The cAMP protein kinase A (PKA) pathway in T cells conveys an inhibitory signal to suppress inflammation. A-kinase anchoring proteins (AKAPs) bind and target PKA to various subcellular locations. AKAPs also bind other signaling molecules such as cyclic nucleotide phosphodiesterases (PDEs) that hydrolyze cAMP in the cell. PDEs are involved in all aspects of cellular regulation, e.g. PDE4 and PDE7 have important roles in T cell activation. Selective PDE inhibitors have been used clinically to combat cancer, depression, inflammatory conditions, asthma, and sexual dysfunction. Inhibitors of PDE4 have been proposed as novel anti-inflammatory agents for T cell-mediated diseases (PMID: 15470020).

Subunits (3):
- PRKAR2A (protein kinase cAMP-dependent type II regulatory subunit alpha): cAMP-dependent protein kinase type II-alpha regulatory subunit
- CBFA2T3 (CBFA2/RUNX1 partner transcriptional co-repressor 3): Protein CBFA2T3
- PDE4A (phosphodiesterase 4A): 3',5'-cyclic-AMP phosphodiesterase 4A

Synonyms: MTG16B-PDE4A-PKA complex
Functions: 3',5'-cyclic-AMP phosphodiesterase activity; cAMP-dependent protein kinase activity; protein targeting; protein kinase A signaling; regulation of inflammatory response; regulation of cellular process; protein kinase A binding
Drugs: Rolipram, a PDE4 inhibitor, has been documented to suppress TNF-alpha and IFN-gamma production in animal models of rheumatoid arthritis and has been suggested to have chondroprotective effects. Clinical trials with piclamilast, also a PDE4 inhibitor, induced significant symptom relief in patients with rheumatoid arthritis along with decreased levels of IL-6 and C-reactive protein (PMID: 15470020).
